Response of the phenylpropanoid and flavonoid biosynthesis pathways to drought stress
Induction of glutathione and flavonoid biosynthesis activates antioxidant enzymes to enhance drought tolerance in rice. Biru Alemu Chali, et al. BMC Plant Biol. 2026;26(NA). PMC13085399, F8

Response of the phenylpropanoid and flavonoid biosynthesis pathways to drought stress. The orange and blue colors represent up- and downregulated gene expression, and red and gray colors indicate up- and downregulated metabolite accumulation

Possible Homo sapiens genes, matched automatically to the figure's text: CAD, COMT, PRX
